Organism: Homo sapiens

Causal relations, from stimulus to outcome:
retinol (small molecule) [extracellular] up-regulates the quantity of retinal (small molecule) as its precursor.
  Evidence (PMID 21621639; Homo sapiens): Currently, at least three RDH seem physiologically involved in converting all-trans-retinol into all-trans-retinal: RDH1, RDH10 and DHRS9

RBP4 (Retinol-binding protein 4) [extracellular] up-regulates the quantity of retinol (small molecule) [extracellular] by relocalization.
  Evidence (PMID 31963453; Homo sapiens): In the blood, serum retinol travels in association with Retinol-binding protein 4 (RBP4)

STRA6 (Receptor for retinol uptake STRA6) [receptor] up-regulates the quantity of retinol (small molecule) [extracellular] by relocalization.
  Evidence (PMID 17255476; Bos taurus): We identified in bovine retinal pigment epithelium cells STRA6, a multitransmembrane domain protein, as a specific membrane receptor for RBP. STRA6 binds to RBP with high affinity and has robust vitamin A uptake activity from the vitamin A-RBP complex

CYP26A1 (Cytochrome P450 26A1) down-regulates the quantity of all-trans-retinoic acid (small molecule) [nuclear factor] by chemical modification.
  Evidence (PMID 31963453; Homo sapiens): Cytochrome P450 (CYP) subfamily 26 of enzymes degrade the excess of RA to avoid detrimental effects [17]. Among the three subtypes (CYP26A1, CYP26B1, and CYP26C1), CYP26A1 is particularly important during embryonic development

ALDH1A2 (Retinal dehydrogenase 2) up-regulates the quantity of all-trans-retinoic acid (small molecule) [nuclear factor] by chemical modification.
  Evidence (PMID 21621639; Homo sapiens): All-trans-retinoic acid (atRA) provides essential support to diverse biological systems and physiological processes.  An accrual of biochemical, physiological and genetic data have identified specific functional outcomes for the retinol dehydrogenases, RDH1, RDH10, and DHRS9, as physiological catalysts of the first step in atRA biosynthesis, and for the retinal dehydrogenases RALDH1, RALDH2, and RALDH3, as catalysts of the second and irreversible step.

ALDH1A1 (Aldehyde dehydrogenase 1A1) up-regulates the quantity of all-trans-retinoic acid (small molecule) [nuclear factor] by chemical modification.
  Evidence (PMID 21621639; Homo sapiens): All-trans-retinoic acid (atRA) provides essential support to diverse biological systems and physiological processes.  An accrual of biochemical, physiological and genetic data have identified specific functional outcomes for the retinol dehydrogenases, RDH1, RDH10, and DHRS9, as physiological catalysts of the first step in atRA biosynthesis, and for the retinal dehydrogenases RALDH1, RALDH2, and RALDH3, as catalysts of the second and irreversible step.

RBP1 (Retinol-binding protein 1) up-regulates the quantity of retinol (small molecule) [extracellular] by relocalization.
  Evidence (PMID 31963453): Once in the cytosol, retinol molecules are sequestered by membrane systems and bind to Cellular retinol-binding protein 1 (CRBP1), which plays a role in vitamin A cytoplasmic trafficking

ALDH1A3 (Retinaldehyde dehydrogenase 3) up-regulates the quantity of all-trans-retinoic acid (small molecule) [nuclear factor] by chemical modification.
  Evidence (PMID 21621639; Homo sapiens): All-trans-retinoic acid (atRA) provides essential support to diverse biological systems and physiological processes.  An accrual of biochemical, physiological and genetic data have identified specific functional outcomes for the retinol dehydrogenases, RDH1, RDH10, and DHRS9, as physiological catalysts of the first step in atRA biosynthesis, and for the retinal dehydrogenases RALDH1, RALDH2, and RALDH3, as catalysts of the second and irreversible step.

RBP2 (Retinol-binding protein 2) up-regulates the quantity of all-trans-retinoic acid (small molecule) [nuclear factor] by relocalization.
  Evidence (PMID 31963453; Homo sapiens): Either acting on the producing cell (autocrine signaling) or the receiving cell (paracrine signaling), RA is transferred into the nucleus by Cellular retinoic acid-binding protein 2 (CRABP2) [18]. Once inside the nucleus, RA binds to specific nuclear transcription factors named Retinoic acid receptors (RARs)

RDH10 (Retinol dehydrogenase 10) up-regulates the quantity of retinal (small molecule) by chemical modification.
  Evidence (PMID 21621639; Homo sapiens): Currently, at least three RDH seem physiologically involved in converting all-trans-retinol into all-trans-retinal: RDH1, RDH10 and DHRS11

RDH5 (Retinol dehydrogenase 5) up-regulates the quantity of retinal (small molecule) by chemical modification.
  Evidence (PMID 21621639; Homo sapiens): Currently, at least three RDH seem physiologically involved in converting all-trans-retinol into all-trans-retinal: RDH1, RDH10 and DHRS11

DHRS9 (Dehydrogenase/reductase SDR family member 9) up-regulates the quantity of retinal (small molecule) by chemical modification.
  Evidence (PMID 21621639; Homo sapiens): Currently, at least three RDH seem physiologically involved in converting all-trans-retinol into all-trans-retinal: RDH1, RDH10 and DHRS11

retinal (small molecule) up-regulates the quantity of all-trans-retinoic acid (small molecule) [nuclear factor] as its precursor.
  Evidence (PMID 21621639; Homo sapiens): All-trans-retinoic acid (atRA) provides essential support to diverse biological systems and physiological processes.  An accrual of biochemical, physiological and genetic data have identified specific functional outcomes for the retinol dehydrogenases, RDH1, RDH10, and DHRS9, as physiological catalysts of the first step in atRA biosynthesis, and for the retinal dehydrogenases RALDH1, RALDH2, and RALDH3, as catalysts of the second and irreversible step.

Genes: ALDH1A1, ALDH1A2, ALDH1A3, CYP26A1, DHRS9, RBP1, RBP2, RBP4, RDH10, RDH5, STRA6

Pathway: Retinoic Acid Metabolism
SIGNOR pathway: SIGNOR-RAM

In the blood, serum retinol (Vitamin A) travels in association with RBP4 and enters the cells by membrane transport through STRA6 membrane transporter. Once in the cytosol, retinol molecules are sequestered by membrane systems and bind to RBP1, which plays a role in vitamin A cytoplasmic trafficking. Inside the cell, retinol undergoes the 2-steps oxidative pathway to generate all-trans retinoic acid (RA). In this case, the conversion of retinol into retinal is performed by the Retinol dehydrogenase (RDH) whereas the second oxidative step is the irreversible conversion of retinal into RA, catalyzed by Retinaldehyde dehydrogenase (RALDH). RA is finally transferred into the nucleus by RBP2 to act as a signaling molecule. RA intracellular levels must be tightly controlled to maintain the appropriate CYP26A1 degrades the excess of RA.